RHEA:63844: cumene hydroperoxide + [thioredoxin]-dithiol = 2-phenylpropan-2-ol + [thioredoxin]-disulfide + H2O

Left side:
- cumene hydroperoxide: CHEBI:78673; formula C9H12O2, charge 0; SMILES CC(C)(OO)c1ccccc1
- [thioredoxin]-dithiol: GENERIC:10698; reactive part L-cysteine residue (CHEBI:29950, position n); reactive part L-cysteine residue (CHEBI:29950, position n+3)
Right side:
- 2-phenylpropan-2-ol: CHEBI:131607; formula C9H12O, charge 0; SMILES CC(C)(O)c1ccccc1
- [thioredoxin]-disulfide: GENERIC:10700; reactive part L-cystine residue (CHEBI:50058, position n/n+3)
- H2O [water]: CHEBI:15377; formula H2O, charge 0; SMILES O
Reaction SMILES (left to right): CC(C)(OO)C1=CC=CC=C1.*N[C@@H](CS)C(*)=O.*N[C@@H](CS)C(*)=O>>CC(C)(O)C1=CC=CC=C1.*N[C@@H](CSSC[C@H](N*)C(*)=O)C(*)=O.[H]O[H]
Status: approved, chemically balanced.
Gene Ontology function: GO:0140824 thioredoxin-dependent peroxiredoxin activity
Specific form of: a hydroperoxide + [thioredoxin]-dithiol = an alcohol + [thioredoxin]-disulfide + H2O (RHEA:62620)

Enzymes curated in Swiss-Prot (3 proteins, 3 organisms):
- Chlamydomonas reinhardtii (Chlamydomonas smithii): GPX5, Glutathione peroxidase-like peroxiredoxin GPX5 (O22448; physiological direction left-to-right; experimental; PMID:19690965)
- Plasmodium falciparum (isolate 3D7): TPx(Gl), Glutathione peroxidase-like thioredoxin peroxidase (Q8I5T2; physiological direction left-to-right; experimental; PMID:11087748)
- Drosophila melanogaster (Fruit fly): Gtpx, Glutathione peroxidase-like thioredoxin peroxidase (Q9VZQ8; physiological direction left-to-right; by similarity)

Literature: PMID:11087748, PMID:20356456
